TWSG1 (Homo sapiens): relations recorded in Comparative Toxicogenomics Database

TWSG1 is affected by Copper [PMID 31162603]; aflatoxin B1 [PMID 20106945]; all-trans-retinoic acid [PMID 33167477]; aristolochic acid A [PMID 33212167]; arsenite(3-) [PMID 22959463]; benzo[a]pyrene [PMID 27901495]; bisphenol A [PMID 25181051, 29275510, 31601247, 34947998]; chelator [PMID 31162603]; cisplatin [PMID 27594783]; cobalt dichloride [PMID 19320972]; copper(II) sulfate [PMID 19549813]; cyclosporin A [PMID 25562108, 27989131]; dicrotophos [PMID 28302478]; ivermectin [PMID 32959892]; paracetamol [PMID 21420995, 22230336]; urethane [PMID 28818685].